Organism: Mus musculus
Source: miRTarBase
Content: experimentally tested microRNA to target interactions; genes are those of the organism named

Weak evidence from HITS-CLIP, PMID 21258322 (3):
Gpr146, Krt222, Utp23

Weak evidence from HITS-CLIP, PMID 23142080 (6):
- C3ar1 (complement component 3a receptor 1)
- Ca10 (carbonic anhydrase 10)
- Lrig2 (leucine-rich repeats and immunoglobulin-like domains 2)
- Slco1a1 (solute carrier organic anion transporter family, member 1a1)
- Slco1a4 (solute carrier organic anion transporter family, member 1a4)
- Zcchc18 (zinc finger, CCHC domain containing 18)

Weak evidence from HITS-CLIP, PMID 23597149 (2):
Diaph2 Itga9

Weak evidence from HITS-CLIP, PMID 25083871 (6):
- Ago4 (argonaute RISC catalytic subunit 4)
- Ccdc85a (coiled-coil domain containing 85A)
- Lsm6 (LSM6 homolog, U6 small nuclear RNA and mRNA degradation associated)
- Pgr (progesterone receptor)
- Tdrd1 (tudor domain containing 1)
- Vps26b (VPS26 retromer complex component B)

microRNA: mmu-miR-802-5p
